TRNA-queuosine biosynthesis in Streptococcus pneumoniae (strain Hungary19A-6)

Class: tRNA modification

Member: S-adenosylmethionine:tRNA ribosyltransferase-isomerase, gene queA (SPH_1547), UniProt B1ICL6, EC 2.4.99.17
  7-aminomethyl-7-carbaguanosine(34) in tRNA + S-adenosyl-L-methionine = epoxyqueuosine(34) in tRNA + adenine + L-methionine + 2 H(+) [RHEA:32155]
  Location: Cytoplasm
  Evidence for the pathway: by sequence model
Member: Queuine tRNA-ribosyltransferase, gene tgt (SPH_2213), UniProt B1I9B4, EC 2.4.2.29
  7-aminomethyl-7-carbaguanine + guanosine(34) in tRNA = 7-aminomethyl-7-carbaguanosine(34) in tRNA + guanine [RHEA:24104]
  Cofactors: Zn(2+)
  Evidence for the pathway: by sequence model
